Left side:
- (9Z,12Z)-octadecadienoyl-CoA [linoleoyl-CoA(4−)]: CHEBI:57383; formula C39H62N7O17P3S, charge -4; SMILES CCCCC/C=C\C/C=C\CCCCCCCC(=O)SCCNC(=O)CCNC(=O)[C@H](O)C(C)(C)COP(=O)([O-])OP(=O)([O-])OC[C@H]1O[C@@H](n2cnc3c(N)ncnc32)[C@H](O)[C@@H]1OP(=O)([O-])[O-]
- 1-hexadecanoyl-sn-glycero-3-phosphocholine: CHEBI:72998; formula C24H50NO7P, charge 0; SMILES CCCCCCCCCCCCCCCC(=O)OC[C@@H](O)COP(=O)([O-])OCC[N+](C)(C)C
Right side:
- 1-hexadecanoyl-2-(9Z,12Z-octadecadienoyl)-sn-glycero-3-phosphocholine: CHEBI:73002; formula C42H80NO8P, charge 0; SMILES CCCCC/C=C\C/C=C\CCCCCCCC(=O)O[C@H](COC(=O)CCCCCCCCCCCCCCC)COP(=O)([O-])OCC[N+](C)(C)C
- CoA [coenzyme A(4−)]: CHEBI:57287; formula C21H32N7O16P3S, charge -4; SMILES CC(C)(COP(=O)([O-])OP(=O)([O-])OC[C@H]1O[C@@H](n2cnc3c(N)ncnc32)[C@H](O)[C@@H]1OP(=O)([O-])[O-])[C@@H](O)C(=O)NCCC(=O)NCCS
Reaction SMILES (left to right): CCCCC/C=C\C/C=C\CCCCCCCC(=O)SCCNC(=O)CCNC(=O)[C@H](O)C(C)(C)COP(=O)([O-])OP(=O)([O-])OC[C@H]1O[C@@H](N2C=NC3=C2N=CN=C3N)[C@H](O)[C@@H]1OP(=O)([O-])[O-].CCCCCCCCCCCCCCCC(=O)OC[C@@H](O)COP(=O)([O-])OCC[N+](C)(C)C>>CCCCC/C=C\C/C=C\CCCCCCCC(=O)O[C@H](COC(=O)CCCCCCCCCCCCCCC)COP(=O)([O-])OCC[N+](C)(C)C.CC(C)(COP(=O)([O-])OP(=O)([O-])OC[C@H]1O[C@@H](N2C=NC3=C2N=CN=C3N)[C@H](O)[C@@H]1OP(=O)([O-])[O-])[C@@H](O)C(=O)NCCC(=O)NCCS
Status: approved, chemically balanced.

Enzymes curated in Swiss-Prot (13 proteins, 7 organisms):
- Drosophila melanogaster (Fruit fly): nes, Lysophospholipid acyltransferase 5 (Q9VVX5; physiological direction left-to-right; experimental; PMID:19864461)
- Homo sapiens (Human): LPCAT3, Lysophospholipid acyltransferase 5 (Q6P1A2; physiological direction left-to-right; experimental; PMID:18195019, PMID:18772128); MBOAT2, Membrane-bound glycerophospholipid O-acyltransferase 2 (Q6ZWT7; physiological direction left-to-right; experimental; PMID:18772128); LPCAT1, Lysophosphatidylcholine acyltransferase 1 (Q8NF37; physiological direction left-to-right; by similarity)
- Mus musculus (Mouse): Lpcat1, Lysophosphatidylcholine acyltransferase 1 (Q3TFD2; physiological direction left-to-right; experimental; PMID:16704971); Mboat2, Membrane-bound glycerophospholipid O-acyltransferase 2 (Q8R3I2; physiological direction left-to-right; by similarity); Lpcat3, Lysophospholipid acyltransferase 5 (Q91V01; physiological direction left-to-right; experimental; PMID:18287005, PMID:25898003)
- Bos taurus (Bovine): LPCAT3, Lysophospholipid acyltransferase 5 (Q3SZL3; physiological direction left-to-right; by similarity)
- Danio rerio (Zebrafish) (Brachydanio rerio): lpcat1, Lysophosphatidylcholine acyltransferase 1 (Q1LWG4; physiological direction left-to-right; by similarity)
- Gallus gallus (Chicken): mboat2, Membrane-bound glycerophospholipid O-acyltransferase 2 (Q5ZKL6; physiological direction left-to-right; by similarity)
- Rattus norvegicus (Rat): Lpcat1, Lysophosphatidylcholine acyltransferase 1 (Q1HAQ0; physiological direction left-to-right; by similarity); Mboat2, Membrane-bound glycerophospholipid O-acyltransferase 2 (Q3T1J2; physiological direction left-to-right; by similarity); Lpcat3, Lysophospholipid acyltransferase 5 (Q5FVN0; physiological direction left-to-right; by similarity)

Literature: PMID:18195019, PMID:18772128, PMID:16704971, PMID:18287005, PMID:19864461

These participants make up RHEA:35995: (9Z,12Z)-octadecadienoyl-CoA + 1-hexadecanoyl-sn-glycero-3-phosphocholine = 1-hexadecanoyl-2-(9Z,12Z-octadecadienoyl)-sn-glycero-3-phosphocholine + CoA
Gene Ontology function: GO:0047184 1-acylglycerophosphocholine O-acyltransferase activity
Specific form of: (9Z,12Z)-octadecadienoyl-CoA + a 1-acyl-sn-glycero-3-phosphocholine = 1-acyl-2-(9Z,12Z)-octadecadienoyl-sn-glycero-3-phosphocholine + CoA (RHEA:37563)
